Pathway figure: IL-17 Receptor C Signaling Controls CD4+ TH17 Immune Responses and Tissue Injury in Immune-Mediated Kidney Diseases
Paper: IL-17 Receptor C Signaling Controls CD4+ TH17 Immune Responses and Tissue Injury in Immune-Mediated Kidney Diseases. Tilman Schmidt, et al. J Am Soc Nephrol. 2021 Dec;32(12):3081-3098. PMC8638406, F8
Candidate Homo sapiens genes, from OCR of the figure and alias matching: CD4, IL17RC, CXCL1, CXCL5, CXCR2
Candidate Mus musculus genes, from OCR of the figure and alias matching: Cd4, Il17ra, Cxcl1, Cxcl5, Ty, Cxcr2

Caption: IL-17RC signaling limits CD4+ TH17 pathogenicity in experimental cGN via a negative feedback loop. This diagram illustrates the potential role of the pathway in renal inflammation. The IL-17RA/IL-17RC complex is highly expressed in renal CD4+ TH17 cells and the receptor signaling pathway is activated in these cells in experimental cGN. Disruption of the IL-17RC signaling pathway potentiates the production of IL-17A and IL-17F, and other TH17-associated cytokines, such as IL-22 and GM-CSF (not shown), in CD4+ TH17 cells. These proinflammatory cytokines induce the expression and production of chemokines, such as CXCL1 and CXCL5, in the inflamed kidney. This is accompanied by the recruitment of pathogenic CXCR2-expressing neutrophils, ultimately leading to an exacerbation of experimental cGN, and thus provide a potential mechanistic link between the dysregulated IL-17RC feedback loop in TH17 cells and aggravated renal tissue injury.
